Regulator: CHEK1 (checkpoint kinase 1)
Species: Homo sapiens
Database: CollecTRI2
Regulator class: candidate transcription cofactor
Content: signed links from curated resources and from text mining of abstracts (ExTRI2); counts in brackets are statements of an increase or a decrease

Activated targets (63):
- ABCB1 (ATP binding cassette subfamily B member 1): ExTRI2; PMID 26657501
- ANG (angiogenin): ExTRI2; PMID 21148814
- APOBEC3B (apolipoprotein B mRNA editing enzyme catalytic subunit 3B): ExTRI2; PMID 27634334
- APP (amyloid beta precursor protein): ExTRI2; PMID 35286657
- AURKB (aurora kinase B): ExTRI2 (2 up, 1 down); PMID 17276342, 24853431, 25904336, 23321637, 29170278
- BAK1 (BCL2 antagonist/killer 1): ExTRI2; PMID 25012639
- BRCA1 (BRCA1 DNA repair associated): ExTRI2; PMID 32901871
- BRCA2 (BRCA2 DNA repair associated): ExTRI2; PMID 25945522, 24627786
- BTG3 (BTG anti-proliferation factor 3): ExTRI2; PMID 17690688, 23533280
- BUB1B (BUB1 mitotic checkpoint serine/threonine kinase B): ExTRI2; PMID 17276342, 19778378
- CCL5 (C-C motif chemokine ligand 5): ExTRI2; PMID 21148814
- CD274 (CD274 molecule): ExTRI2 (5 up, 4 down); PMID 29170499, 31912675, 31987601, 33772151, 30777870, 29531322
- CDC6 (cell division cycle 6): ExTRI2; PMID 27775084
- CDH2 (cadherin 2): ExTRI2; PMID 30416649
- CDK6 (cyclin dependent kinase 6): ExTRI2; PMID 35343565
- CDKN1A (cyclin dependent kinase inhibitor 1A): ExTRI2 (10 up, 8 down); PMID 22401965, 16280359, 20413215, 19487575, 30665195, 21791608, 18356301, 25486478 and 10 more
- CHEK2 (checkpoint kinase 2): ExTRI2 (2 up, 1 down); PMID 17360434, 17298739, 17236549
- CLSPN (claspin): ExTRI2 (7 up, 0 down); PMID 16501606, 16963448, 24500207, 26872382, 18084324, 16880517, 18451105, 15707391
- CSNK2B (casein kinase 2 beta): ExTRI2; PMID 17912454
- CYP2D6 (cytochrome P450 family 2 subfamily D member 6 (gene/pseudogene)): ExTRI2; PMID 25296725
- DHFR (dihydrofolate reductase): ExTRI2; PMID 22484375
- E2F1 (E2F transcription factor 1): ExTRI2 (4 up, 0 down); PMID 19416980, 36644193, 15601819
- E2F3 (E2F transcription factor 3): ExTRI2; PMID 26921499
- EGFR (epidermal growth factor receptor): ExTRI2; PMID 22505024
- ESR1 (estrogen receptor 1): ExTRI2; PMID 35418303
- EZH2 (enhancer of zeste 2 polycomb repressive complex 2 subunit): ExTRI2; PMID 33408782
- FBXO5 (F-box protein 5): ExTRI2; PMID 33412559
- HAVCR1 (hepatitis A virus cellular receptor 1): ExTRI2; PMID 24158981
- LINC00466 (long independently transcribed non-coding RNA 466): ExTRI2; PMID 33037684
- MAD2L1 (mitotic arrest deficient 2 like 1): ExTRI2 (5 up, 0 down); PMID 24747134, 28933982, 20473325, 23454898
- MAPK14 (mitogen-activated protein kinase 14): ExTRI2 (2 up, 1 down); PMID 33571504, 18642443, 37408221
- MAPKAPK2 (MAPK activated protein kinase 2): ExTRI2; PMID 37408221
- MCL1 (MCL1 apoptosis regulator, BCL2 family member): ExTRI2 (3 up, 1 down); PMID 24594907, 34782371, 32932732
- MICB (MHC class I polypeptide-related sequence B): ExTRI2; PMID 18644891
- MIR107 (microRNA 107): ExTRI2; PMID 25386925
- MIR155HG (MIR155 host gene): ExTRI2; PMID 20871480
- MMP2 (matrix metallopeptidase 2): ExTRI2; PMID 30416649
- MMP9 (matrix metallopeptidase 9): ExTRI2 (2 up, 1 down); PMID 22469983, 21148633, 30416649
- NEK11 (NIMA related kinase 11): ExTRI2 (2 up, 0 down); PMID 20090422, 19734889
- NFATC1 (nuclear factor of activated T cells 1): ExTRI2 (2 up, 0 down); PMID 34090465, 29507695
- NORAD (non-coding RNA activated by DNA damage): ExTRI2; PMID 34587992
- PARP1 (poly(ADP-ribose) polymerase 1): ExTRI2; PMID 26590990
- PBRM1 (polybromo 1): ExTRI2; PMID 34081985
- PMAIP1 (phorbol-12-myristate-13-acetate-induced protein 1): ExTRI2; PMID 16899408
- PPM1D (protein phosphatase, Mg2+/Mn2+ dependent 1D): ExTRI2; PMID 22409540
- RAD51 (RAD51 recombinase): ExTRI2 (3 up, 1 down); PMID 31092016, 33332934, 32294924, 32932732, 34293843, 19139112
- RAD9A (RAD9 checkpoint clamp component A): ExTRI2; PMID 26658951
- RRM2 (ribonucleotide reductase regulatory subunit M2): ExTRI2 (10 up, 0 down); PMID 37482342, 19416980, 34773074, 27764728, 22403396, 26921499, 31649026
- SCML2 (Scm polycomb group protein like 2): ExTRI2; PMID 37353627
- SIRT3 (sirtuin 3): ExTRI2; PMID 37798514
- SMPD3 (sphingomyelin phosphodiesterase 3): ExTRI2; PMID 26512957
- SRC (SRC proto-oncogene, non-receptor tyrosine kinase): ExTRI2; PMID 29954829
- STAT3 (signal transducer and activator of transcription 3): ExTRI2; PMID 35195302
- TOPBP1 (DNA topoisomerase II binding protein 1): ExTRI2; PMID 29157079
- TP53 (tumor protein p53): ExTRI2 (11 up, 7 down); PMID 18642443, 16489026, 17360434, 16314342, 30665195, 22556425, 10987268, 20413215 and 14 more
- TP73 (tumor protein p73): ExTRI2 (4 up, 0 down); PMID 15601819, 20675383, 16899408
- TPP1 (tripeptidyl peptidase 1): ExTRI2; PMID 24260532
- TUG1 (taurine up-regulated 1): ExTRI2; PMID 37607907
- TYMS (thymidylate synthetase): ExTRI2; PMID 22484375
- UIMC1 (ubiquitin interaction motif containing 1): ExTRI2; PMID 26590990
- VEGFA (vascular endothelial growth factor A): ExTRI2 (4 up, 0 down); PMID 31719630, 27463284, 21148814
- ZEB1 (zinc finger E-box binding homeobox 1): ExTRI2; PMID 31783584, 25086746
- ZNF146 (zinc finger protein 146): ExTRI2; PMID 37762228

Repressed targets (62):
- EIF4EBP1 (eukaryotic translation initiation factor 4E binding protein 1): ExTRI2 (0 up, 2 down); PMID 30282812, 32610557
- MAP1LC3B (microtubule associated protein 1 light chain 3 beta): ExTRI2; PMID 30786016
- SPHK1 (sphingosine kinase 1): ExTRI2; PMID 29321954
- CLDN5 (claudin 5): ExTRI2 (2 up, 1 down); PMID 26727128, 28391269
- BCL2L1 (BCL2 like 1): ExTRI2 (0 up, 2 down); PMID 34782371, 16424027
- CDK1 (cyclin dependent kinase 1): ExTRI2 (6 up, 26 down); PMID 21628425, 31760882, 16159883, 20978655, 15311285, 36765693, 19546241, 17106257 and 20 more
- PTPA (protein phosphatase 2 phosphatase activator): ExTRI2 (1 up, 3 down); PMID 20581453, 24072747, 35195302, 23462183
- RAD54L (RAD54 like): ExTRI2; PMID 29287241
- CDC25C (cell division cycle 25C): ExTRI2 (2 up, 10 down); PMID 25176258, 24650757, 9278510, 22084383, 20700484, 16314342, 17377502, 10500180 and 14 more
- AKT1 (AKT serine/threonine kinase 1): ExTRI2 (1 up, 4 down); PMID 36416754, 24402132, 29271513, 16293603, 32610557
- MUS81 (MUS81 structure-specific endonuclease subunit): ExTRI2; PMID 34423276
- SOD2 (superoxide dismutase 2): ExTRI2; PMID 20514394
- BCL2L11 (BCL2 like 11): ExTRI2; PMID 35693081
- FANCM (FA complementation group M): ExTRI2; PMID 20010692
- WEE1 (WEE1 G2 checkpoint kinase): ExTRI2 (1 up, 1 down); PMID 33108758, 16314342, 33320980
- PLK4 (polo like kinase 4): ExTRI2; PMID 30315225
- RPA1 (replication protein A1): ExTRI2; PMID 16412704, 15539958
- HPRT1 (hypoxanthine phosphoribosyltransferase 1): ExTRI2; PMID 24091629
- CCNE2 (cyclin E2): ExTRI2; PMID 17035625
- TNF (tumor necrosis factor): ExTRI2; PMID 33414171
- ATR (ATR checkpoint kinase): ExTRI2 (0 up, 3 down); PMID 26748709, 18510930, 27308506
- CDC25B (cell division cycle 25B): ExTRI2 (1 up, 1 down); PMID 17106257, 21947081, 20581449
- MICA (MHC class I polypeptide-related sequence A): ExTRI2 (1 up, 2 down); PMID 36765808, 18644891
- LINC-PINT (long independently transcribed non-coding RNA, p53 induced transcript): ExTRI2; PMID 33963177
- TBK1 (TANK binding kinase 1): ExTRI2; PMID 35006469
- CDKN1C (cyclin dependent kinase inhibitor 1C): ExTRI2 (0 up, 3 down); PMID 21791608, 24412371
- CASP2 (caspase 2): ExTRI2 (0 up, 3 down); PMID 29321954, 18510930
- PRKDC (protein kinase, DNA-activated, catalytic subunit): ExTRI2; PMID 26471831
- RAD17 (RAD17 checkpoint clamp loader component): ExTRI2; PMID 23687379
- PTTG1 (PTTG1 regulator of sister chromatid separation, securin): ExTRI2; PMID 15688426
- MAPK8 (mitogen-activated protein kinase 8): ExTRI2 (0 up, 2 down); PMID 28751935, 16293603
- CDC25A (cell division cycle 25A): ExTRI2 (5 up, 27 down); PMID 16061666, 17912454, 12801928, 18469532, 16854822, 19060337, 21958871, 19221029 and 28 more
- CDC20 (cell division cycle 20): ExTRI2 (1 up, 1 down); PMID 24747134, 14743219
- PRKAA1 (protein kinase AMP-activated catalytic subunit alpha 1): ExTRI2; PMID 34852220
- DDIT3 (DNA damage inducible transcript 3): ExTRI2 (0 up, 2 down); PMID 17035625, 35526484
- BAX (BCL2 associated X, apoptosis regulator): ExTRI2 (1 up, 1 down); PMID 16899408, 20675383, 30416649
- RRM1 (ribonucleotide reductase catalytic subunit M1): ExTRI2; PMID 23483975
- RELA (RELA proto-oncogene, NF-kB subunit): ExTRI2; PMID 16424027, 15775976
- MYC (MYC proto-oncogene, bHLH transcription factor): ExTRI2 (2 up, 2 down); PMID 26988986, 24117075, 34782371, 25553514, 35526484
- MAPK1 (mitogen-activated protein kinase 1): ExTRI2 (1 up, 5 down); PMID 25769181, 20696794, 29271513, 34852220
- CDK2 (cyclin dependent kinase 2): ExTRI2 (2 up, 8 down); PMID 21958871, 21752283, 12181445, 31649026, 34156324, 34423276, 20518019, 32259055 and 3 more
- PKM (pyruvate kinase M1/2): ExTRI2; PMID 25320009
- PCNA (proliferating cell nuclear antigen): ExTRI2; PMID 15805289
- IRF1 (interferon regulatory factor 1): ExTRI2 (1 up, 2 down); PMID 36765808, 33529438
- TICRR (TOPBP1 interacting checkpoint and replication regulator): ExTRI2; PMID 35231445
- RIF1 (replication timing regulatory factor 1): ExTRI2; PMID 34852220
- CCNB1 (cyclin B1): ExTRI2 (6 up, 8 down); PMID 21628425, 25176258, 24650757, 22544319, 24971465, 25483185, 15450729, 16093439 and 4 more
- CASP3 (caspase 3): ExTRI2 (1 up, 1 down); PMID 37406967, 25232489
- PLAUR (plasminogen activator, urokinase receptor): ExTRI2; PMID 21148633
- PLK1 (polo like kinase 1): ExTRI2 (0 up, 8 down); PMID 16873548, 17102638, 29976560, 32144855, 20581453, 16093439, 29262732, 15450729
- BCL2 (BCL2 apoptosis regulator): ExTRI2 (1 up, 1 down); PMID 21958871, 30416649
- PPP2CA (protein phosphatase 2 catalytic subunit alpha): ExTRI2 (0 up, 2 down); PMID 35286657
- CCNA2 (cyclin A2): ExTRI2 (1 up, 2 down); PMID 21958871, 34423276, 19221029
- E2F6 (E2F transcription factor 6): ExTRI2; PMID 23954429
- EGR1 (early growth response 1): ExTRI2; PMID 17035625
- TLK1 (tousled like kinase 1): ExTRI2; PMID 20581459
- CASP1 (caspase 1): ExTRI2; PMID 37406967
- MYLK3 (myosin light chain kinase 3): ExTRI2 (1 up, 1 down); PMID 28391269
- ATM (ATM serine/threonine kinase): ExTRI2; PMID 18510930
- ERRFI1 (ERBB receptor feedback inhibitor 1): ExTRI2; PMID 23432726, 22505024
- CDH1 (cadherin 1): ExTRI2 (2 up, 2 down); PMID 22544319, 28933982, 32345958
- BBC3 (BCL2 binding component 3): ExTRI2 (1 up, 1 down); PMID 18159231, 16899408

Targets with no sign in the literature, given a positive sign by the database's default rules (50):
- STON1 (stonin 1): ExTRI2; PMID 38036565
- NDC80 (NDC80 kinetochore complex component): ExTRI2; PMID 23321637
- TXK (TXK tyrosine kinase): ExTRI2; PMID 22713237
- MYCN (MYCN proto-oncogene, bHLH transcription factor): ExTRI2; PMID 38116412
- PPP5C (protein phosphatase 5 catalytic subunit): ExTRI2; PMID 36012478
- GATA3 (GATA binding protein 3): ExTRI2; PMID 17464182
- SETMAR (SET and mariner transposase domain methyltransferase): ExTRI2; PMID 25024738
- PPP1R12A (protein phosphatase 1 regulatory subunit 12A): ExTRI2; PMID 29262732
- CDC14B (cell division cycle 14B): ExTRI2; PMID 21301228
- IRF3 (interferon regulatory factor 3): ExTRI2; PMID 32314919
- MCM3 (minichromosome maintenance complex component 3): ExTRI2; PMID 25809478
- SYK (spleen associated tyrosine kinase): ExTRI2; PMID 22585575
- RHOB (ras homolog family member B): ExTRI2; PMID 25249323
- NANOG (Nanog homeobox): ExTRI2; PMID 26198214
- DBF4 (DBF4-CDC7 kinase regulatory subunit): ExTRI2; PMID 17276990
- FOXM1 (forkhead box M1): ExTRI2; PMID 30538111
- TRIM28 (tripartite motif containing 28): ExTRI2; PMID 22496453
- RAD18 (RAD18 E3 ubiquitin protein ligase): ExTRI2; PMID 22456510
- FANCG (FA complementation group G): ExTRI2; PMID 34360546, 17464182
- OGT (O-linked N-acetylglucosamine (GlcNAc) transferase): ExTRI2; PMID 29021254
- KIF2B (kinesin family member 2B): ExTRI2; PMID 23321637
- KIF2C (kinesin family member 2C): ExTRI2; PMID 23321637
- BID (BH3 interacting domain death agonist): ExTRI2; PMID 25253693
- MYCBP2 (MYC binding protein 2): ExTRI2; PMID 37435531
- MDM4 (MDM4 regulator of p53): ExTRI2; PMID 16511572
- PPARGC1A (PPARG coactivator 1 alpha): ExTRI2; PMID 17464182
- CDC45 (cell division cycle 45): ExTRI2; PMID 16912045
- HDAC5 (histone deacetylase 5): ExTRI2; PMID 17464182
- HMGA2 (high mobility group AT-hook 2): ExTRI2; PMID 30416649, 23479505
- RPA2 (replication protein A2): ExTRI2; PMID 16412704
- FANCD2 (FA complementation group D2): ExTRI2; PMID 34360546
- DENND2B (DENN domain containing 2B): ExTRI2; PMID 17464182
- FANCE (FA complementation group E): ExTRI2; PMID 17296736
- APC (APC regulator of Wnt signaling pathway): ExTRI2; PMID 32345958
- RAD51D (RAD51 paralog D): ExTRI2; PMID 17464182
- SLFN12 (schlafen family member 12): ExTRI2; PMID 35430566
- DICER1 (dicer 1, ribonuclease III): ExTRI2; PMID 22922797
- PPP2R2A (protein phosphatase 2 regulatory subunit Balpha): ExTRI2; PMID 32522823
- BLM (BLM RecQ like helicase): ExTRI2; PMID 20719863
- CCNG1 (cyclin G1): ExTRI2; PMID 17464182
- MAPT (microtubule associated protein tau): ExTRI2; PMID 23550703
- MCPH1 (microcephalin 1): ExTRI2; PMID 16783362
- MAP4 (microtubule associated protein 4): ExTRI2; PMID 36991467
- TUBB (tubulin beta class I): ExTRI2; PMID 31508486
- RB1 (RB transcriptional corepressor 1): ExTRI2; PMID 21752283
- STAU2 (staufen double-stranded RNA binding protein 2): ExTRI2; PMID 33663378
- TTI2 (TELO2 interacting protein 2): ExTRI2; PMID 36012478
- HBB (hemoglobin subunit beta): ExTRI2; PMID 16912045
- FANCA (FA complementation group A): ExTRI2; PMID 34360546
- LATS2 (large tumor suppressor kinase 2): ExTRI2; PMID 23886938, 21118956, 19855428
